Organism: Mus musculus

Ligands in cell-cell communication lists:
- Flrt2 (Leucine-rich repeat transmembrane protein FLRT2): listed by CellChatDB v2, ConnectomeDB2025, NicheNet v1; ADGRL signalling; cell-cell contact; predicted; PMID 25728924, 34022279, 27091502, 35907405, 22405201, 30477585
- Flrt3 (Leucine-rich repeat transmembrane protein FLRT3): listed by CellChatDB v2, ConnectomeDB2025, NicheNet v1; ADGRL signalling; cell-cell contact; predicted; PMID 25728924, 34022279, 27091502, 35907405, 22405201, 30477585, 36746957
- Flrt1 (Leucine-rich repeat transmembrane protein FLRT1): listed by CellChatDB v2, ConnectomeDB2025; ADGRL signalling; cell-cell contact; PMID 25728924, 34022279, 27091502, 35907405, 22405201
- Tenm2 (Teneurin-2): listed by CellChatDB v2, ConnectomeDB2025; ADGRL signalling; cell-cell contact; inferred from the human pair; PMID 25728924, 34022279, 27091502, 35907405, 24273166, 32358586, 36746957
- Tenm4 (Teneurin-4): listed by CellChatDB v2, ConnectomeDB2025; ADGRL signalling; cell-cell contact; inferred from the human pair; PMID 25728924, 34022279, 27091502, 35907405, 24273166
- Tenm1 (Teneurin-1): listed by CellChatDB v2; ADGRL signalling; cell-cell contact; PMID 25728924, 34022279, 27091502, 35907405
- Tenm3 (Teneurin-3): listed by CellChatDB v2; ADGRL signalling; cell-cell contact; PMID 25728924, 34022279, 27091502, 35907405
- Tenm3+Flrt1: listed by CellChatDB v2; ADGRL signalling; cell-cell contact; PMID 25728924, 34022279, 27091502, 35907405
- Tenm3+Flrt3: listed by CellChatDB v2; ADGRL signalling; cell-cell contact; PMID 25728924, 34022279, 27091502, 35907405
- Unc5a (Netrin receptor UNC5A): listed by CellChatDB v2; ADGRL signalling; cell-cell contact; PMID 25728924, 34022279, 27091502, 35907405

Receptor: Adgrl3
Protein name: Adhesion G protein-coupled receptor L3